# FGF4
Organism: Homo sapiens
Protein name: Fibroblast growth factor 4

Ligands in cell-cell communication lists:
- FGFR4 (Fibroblast growth factor receptor 4): listed by HPMR (via LIANA); most lists have ligand and receptor the other way round